Organism: Escherichia coli K-12 MG1655
EC: 4.3.1.19
General function: Involved in catalytic activity
Specific function: Catalyzes the formation of alpha-ketobutyrate from threonine in a two-step reaction. The first step is a dehydration of threonine, followed by rehydration and liberation of ammonia. Deaminates L-threonine, but also L-serine to a lesser extent

## Reactions
L-Serine <=> Pyruvic acid + Ammonia (R00220; PMID 22102590)
L-Threonine => 2-Ketobutyric acid + Ammonium (PMID 21988831)
L-Threonine => 2-Ketobutyric acid + Ammonia (R00996; PMID 22102590)
L-Serine => Pyruvic acid + Ammonia (R00220; PMID 22102590)

## Metabolites
(2Z)-2-aminobut-2-enoate; 2-Aminobut-2-enoate; 2-Ketobutyric acid; Ammonia; Ammonium; Hydrogen ion; L-Serine; L-Threonine; Pyruvic acid; Water

## Gene Ontology
Function: ammonia-lyase activity; binding; carbon-nitrogen lyase activity; catalytic activity; cofactor binding; L-threonine ammonia-lyase activity; lyase activity; pyridoxal phosphate binding
Process: branched chain family amino acid metabolic process; cellular amino acid and derivative metabolic process; cellular amino acid metabolic process; cellular metabolic process; isoleucine biosynthetic process; isoleucine metabolic process; metabolic process

## References
PMID 9278503, PMID 3315862, PMID 1379743, PMID 9562556, PMID 16738553, PMID 3550695, PMID 2473940, PMID 3003115

Protein: Threonine dehydratase biosynthetic (ilvA, b3772, UniProt P04968); also called Threonine deaminase